Oxidative Phosphorylation in Saccharomyces cerevisiae S288C
Subsystem of iND750, a genome-scale metabolic model of Saccharomyces cerevisiae S288C. It holds 18 reactions and 72 genes.

1. Malate dehydrogenase  peroxisomal, EC 1.1.1.37, 1.1.1.299
   L-Malate + NAD+ <=> H+ + NADH + Oxaloacetate  (peroxisome/glyoxysome)
   Genes: MDH3
   Rhea 21432, 21433; KEGG R00342; MetaNetX MNXR101439

2. Succinate dehydrogenase  ubiquinone 6   mitochondrial, EC 1.3.5.1
   FADH2 + Ubiquinone 6 <=> FAD + Ubiquinol 6  (mitochondria)
   Genes: (SDH3 and SDH4 and SDH2 and SDH9) or (SDH3 and SDH4 and SDH2 and SDH1) or (SDH4 and SDH2 and SHH3 and SDH1) or (SHH4 and SDH3 and SDH2 and SDH1)
   MetaNetX MNXR104629

3. ATP synthase  Golgi Apparatus, EC 3.6.3.14
   ADP [golgi apparatus] + 3 H+ [cytosol] + Phosphate [golgi apparatus] => ATP [golgi apparatus] + H2O [golgi apparatus] + 2 H+ [golgi apparatus]
   Genes: VMA2 and VMA11 and VMA1 and VMA4 and VMA6 and VMA8 and VMA5 and VMA10 and VMA16 and STV1 and VMA3 and VMA13 and VMA7
   MetaNetX MNXR96135

4. ATP synthase  mitochondrial, EC 3.6.3.14
   ADP [mitochondria] + 3 H+ [cytosol] + Phosphate [mitochondria] => ATP [mitochondria] + H2O [mitochondria] + 2 H+ [mitochondria]
   Genes: (ATP16 and ATP7 and ATP6 and ATP4 and OLI1 and ATP17 and ATP15 and ATP18 and ATP14 and ATP3 and ATP2 and ATP5 and ATP8 and INH1 and ATP1) or (ATP16 and ATP18 and ATP14 and ATP2 and ATP19 and ATP20 and ATP5 and TIM11 and ATP7 and ATP6 and ATP15 and ATP17 and OLI1 and ATP4 and ATP3 and INH1 and ATP8 and ATP1)
   MetaNetX MNXR96135

5. ATP synthase  vacuole, EC 3.6.3.14
   ADP [vacuole] + 3 H+ [cytosol] + Phosphate [vacuole] => ATP [vacuole] + H2O [vacuole] + 2 H+ [vacuole]
   Genes: VMA2 and VMA11 and VMA1 and VPH1 and VMA4 and VMA6 and VMA8 and VMA5 and VMA10 and VMA16 and VMA3 and VMA13 and VMA7
   MetaNetX MNXR96135

6. Formate  dehydrogenase  cytosolicmitochondrial, EC 1.2.2.1
   Formate [cytosol] + H+ [cytosol] + Ubiquinone 6 [mitochondria] => CO2 [cytosol] + Ubiquinol 6 [mitochondria]
   MetaNetX MNXR99499

7. Fumarase, EC 4.2.1.2
   Fumarate + H2O <=> L-Malate  (cytosol)
   Genes: FUM1
   Rhea 12463, 12461; KEGG R01082; MetaNetX MNXR99705

8. Malate dehydrogenase, EC 1.1.1.37, 1.1.1.299
   L-Malate + NAD+ <=> H+ + NADH + Oxaloacetate  (cytosol)
   Genes: MDH2
   Rhea 21432, 21433; KEGG R00342; MetaNetX MNXR101439

9. NADH dehydrogenase  cytosolicmitochondrial, EC 1.6.99.3
   H+ [cytosol] + NADH [cytosol] + Ubiquinone 6 [mitochondria] => NAD+ [cytosol] + Ubiquinol 6 [mitochondria]
   Genes: NDE1 or NDE2
   MetaNetX MNXR101868

10. NADH dehydrogenase  mitochondrial, EC 1.6.99.3
   H+ + NADH + Ubiquinone 6 => NAD+ + Ubiquinol 6  (mitochondria)
   Genes: NDI1 or ACP1
   MetaNetX MNXR101869

11. Inorganic diphosphatase, EC 3.6.1.1
   H2O + Diphosphate => H+ + 2 Phosphate  (cytosol)
   Genes: IPP1
   Rhea 24577, 24576; KEGG R00004; MetaNetX MNXR100808

12. Inorganic diphosphatase, EC 3.6.1.1
   H2O + Diphosphate => H+ + 2 Phosphate  (mitochondria)
   Genes: PPA2
   Rhea 24577, 24576; KEGG R00004; MetaNetX MNXR100808

13. Malate dehydrogenase  mitochondrial, EC 1.1.1.37, 1.1.1.299
   L-Malate + NAD+ <=> H+ + NADH + Oxaloacetate  (mitochondria)
   Genes: MDH1
   Rhea 21432, 21433; KEGG R00342; MetaNetX MNXR101439

14. Succinate dehydrogenase, EC 1.3.5.1
   FAD + Succinate <=> FADH2 + Fumarate  (mitochondria)
   Genes: (SDH3 and SDH4 and SDH2 and SDH9) or (SDH3 and SDH4 and SDH2 and SDH1) or (SDH4 and SDH2 and SHH3 and SDH1) or (SHH4 and SDH3 and SDH2 and SDH1)
   Rhea 30345, 30344; KEGG R00408; MetaNetX MNXR99636

15. Fumarate reductase, EC 1.3.5.1
   FADH2 + Fumarate => FAD + Succinate  (mitochondria)
   Genes: OSM1
   Rhea 30345, 30344; KEGG R00408; MetaNetX MNXR99636

16. Fumarase  mitochondrial, EC 4.2.1.2
   Fumarate + H2O <=> L-Malate  (mitochondria)
   Genes: FUM1
   Rhea 12463, 12461; KEGG R01082; MetaNetX MNXR99705

17. Cytochrome c oxidase  mitochondrial
   4 Ferrocytochrome c [mitochondria] + 6 H+ [mitochondria] + O2 [mitochondria] => 4 Ferricytochrome c [mitochondria] + 2 H2O [mitochondria] + 6 H+ [cytosol]
   Genes: (COX13 and COX9 and COX3 and COX12 and COX4 and COX2 and COX1 and COX7 and COX5A and COX6 and COX8) or (COX13 and COX9 and COX3 and COX12 and COX4 and COX2 and COX1 and COX7 and COX6 and COX5B and COX8)
   MetaNetX MNXR96973

18. Ubiquinol 6 cytochrome c reductase
   2 Ferricytochrome c [mitochondria] + 1.5 H+ [mitochondria] + Ubiquinol 6 [mitochondria] => 2 Ferrocytochrome c [mitochondria] + 1.5 H+ [cytosol] + Ubiquinone 6 [mitochondria]
   Genes: QCR10 and QCR8 and QCR9 and COR1 and QCR6 and RIP1 and COB and QCR7 and CYT1 and QCR2
   MetaNetX MNXR96978

Genes: MDH2, MDH1, MDH3, SDH3, SDH4, SDH2, SDH9, SDH1, SHH3, SHH4, VMA2, VMA11, VMA1, VMA4, VMA6, VMA8, VMA5, VMA10, VMA16, STV1, VMA3, VMA13, VMA7, ATP16, ATP7, ATP6, ATP4, OLI1, ATP17, ATP15, ATP18, ATP14, ATP3, ATP2, ATP5, ATP8, INH1, ATP1, ATP19, ATP20, TIM11, VPH1, COX13, COX9, COX3, COX12, COX4, COX2, COX1, COX7, COX5A, COX6, COX8, COX5B, QCR10, QCR8, QCR9, COR1, QCR6, RIP1, COB, QCR7, CYT1, QCR2, OSM1, FUM1, NDE1, NDE2, NDI1, ACP1, IPP1, PPA2